# 16S rRNA pseudouridine516 synthase
KEGG ortholog K06183
Symbol: rsuA
EC: 5.4.99.19

[Functional classification]
- KEGG Orthology (KO) > Brite Hierarchies > Protein families: genetic information processing > Ribosome biogenesis
- Enzymes > 5. Isomerases > 5.4  Intramolecular transferases > 5.4.99  Transferring other groups > 5.4.99.19  16S rRNA pseudouridine516 synthase
- Ribosome biogenesis > Prokaryotic type > rRNA modification factors > 16S rRNA modification factors

[Genes in model organisms]
- Escherichia coli K-12 MG1655: rsuA
- Bacillus subtilis subsp. subtilis 168: ytzG
- Pseudomonas aeruginosa PAO1: PA0733
- Synechocystis sp. PCC 6803: slr0361

[Cross-references]
- COG: COG1187
- GO: 0009982

[References]
- Conrad J et al. 16S ribosomal RNA pseudouridine synthase RsuA of Escherichia coli: deletion, mutation of the conserved Asp102 residue, and sequence comparison among all other pseudouridine synthases. RNA 5:751-63 (1999) doi:10.1017/s1355838299990167
